Relations of Homo sapiens erucoyl-CoA(4-) in HumanCyc, through Pathway Commons
Pathway Commons derived these pairs by rule from the database's reactions. Any PMIDs belong to those reactions, and may not test the pair.

erucoyl-CoA(4-) is used to produce cholest-5-en-3b-yl (13Z-docosenoate); coenzyme A(4-).
erucoyl-CoA(4-) reacts with cholesterol.